Glycosylation in AD and tauopathies, illustrating how glycosylation affects tau APP and AB, synaptic, and immune receptors, and the enzymatic and metabolic regulators (HBP, OGT, OGA, and GnTs)
Unlocking the Sugar Code: Implications and Consequences of Glycosylation in Alzheimer’s Disease and Other Tauopathies. Andrei-Cristian Bondar, et al. Biomedicines. 2025 Dec;13(12). PMC12730515, F1

Schematic overview of glycosylation in AD and tauopathies, illustrating how glycosylation affects tau APP and Aβ, synaptic, and immune receptors, and the enzymatic and metabolic regulators (HBP, OGT, OGA, and GnTs). Created in BioRender. Iordache, M. (2025) https://BioRender.com/fbogzud (accessed on 18 October 2025). APP, amyloid precursor protein; HBP, hexosamine biosynthetic pathway; N-acetylglucosaminyltransferases; OGA, O-GlcNAcase; OGT, O-GlcNAc transferase; RAGE, receptor for advanced glycation end products
